(3R)-3-hydroxy-1,2-didehydro-2,3-dihydrotabersonine (cpd32176) in ModelSEED biochemistry

formula C21H25N2O3, charge 1, mass 353.44; SMILES CC[C@]12C=CC[NH+]3CC[C@]4(C(=Nc5ccccc54)[C@@](O)(C(=O)OC)C1)[C@@H]32; InChIKey DZPMBJHSZPWWDS-ZIBCJSCZSA-O

Synonyms: (3R)-1,2-didehydro-3-hydroxy-2,3-dihydrotabersonine; (3beta,5alpha,9beta,12beta,19alpha)-3-hydroxy-3-(methoxycarbonyl)-1,2,6,7-tetradehydroaspidospermidin-9-ium

MetaCyc CPD-19891; ChEBI 138462

Formed in:
- O2 + Tabersonine + Reduced flavin <=> H2O + H+ + Flavin + (3R)-3-hydroxy-1,2-didehydro-2,3-dihydrotabersonine (rxn42925)
- Acceptor + (3R)-3-hydroxy-2,3-dihydrotabersonine <=> Donor-H2 + (3R)-3-hydroxy-1,2-didehydro-2,3-dihydrotabersonine (rxn46171, EC 1.1.99.41)
- O2 + Tabersonine + reduced [NADPH--hemoprotein reductase] <=> H2O + H+ + (3R)-3-hydroxy-1,2-didehydro-2,3-dihydrotabersonine + oxidized [NADPH--hemoprotein reductase] (rxn53809)
- Sulfur-Acceptors + (3R)-3-hydroxy-2,3-dihydrotabersonine <=> 2 H+ + Donor-H2 + (3R)-3-hydroxy-1,2-didehydro-2,3-dihydrotabersonine (rxn53884)